sordaricin 6-deoxyaltrosyltransferase
EC 2.4.1.353
Class: Transferases > Glycosyltransferases > Hexosyltransferases
Systematic name: GDP-6-deoxy-alpha-D-altrose:sordaricin 6-deoxy-D-altrosyltransferase
Also called: SdnJ

[Reaction]
* GDP-6-deoxy-alpha-D-altrose + sordaricin = 4'-O-demethylsordarin + GDP

[Reactions in KEGG]
* GDP-6-deoxy-alpha-D-altrose + Sordaricin <=> 4'-O-Demethylsordarin + GDP (R12012)

[Substrates]
* GDP-6-deoxy-alpha-D-altrose; sordaricin

[Products]
* 4'-O-demethylsordarin; GDP

[Comment]
* The enzyme, isolated from the fungus Sordaria araneosa, is involved in the biosynthesis of the glycoside antibiotic sordarin.

[Orthologs]
* sordaricin 6-deoxyaltrosyltransferase (sdnJ, K22707)

[History]
* EC 2.4.1.353 created 2018

[References]
* Kudo F et al. Genome mining of the sordarin biosynthetic gene cluster from Sordaria araneosa Cain ATCC 36386: characterization of cycloaraneosene synthase and GDP-6-deoxyaltrose transferase. J Antibiot (Tokyo) 69:541-8 (2016) PMID:27072286
